2,4-dimethylphenol
Homo sapiens, Comparative Toxicogenomics Database, MeSH C027804

2,4-dimethylphenol results in increased activity of protein:
- TRPA1, TRPV3 (PMID 29658714)

Effects on cell and tissue processes:
- 2,4-dimethylphenol results in increased positive regulation of cell death, in Bronchi, Epithelial Cells, Cell Line (PMID 29658714)
- TRPV3 protein promotes the reaction [2,4-dimethylphenol results in increased positive regulation of cell death], in Bronchi, Epithelial Cells, Cell Line (PMID 29658714)
